Isoproterenol
Cavia, Comparative Toxicogenomics Database, MeSH D007545

Effects on cell and tissue processes:
- Isoproterenol results in increased regulation of heart rate, in Heart Atria (PMID 2907738)
- Propanolamines analog inhibits the reaction [Isoproterenol results in increased regulation of heart rate], in Heart Atria (PMID 2907738)
